MNXR161403: Phospholipid: diacylglycerol acyltransferase (16:1(9Z)/16:1(9Z)/18:2(9Z,12Z))

Reaction: Phosphatidylethanolamine(14:0/18:2(9Z,12Z)) + 1,2-Diacyl-sn-glycerol (dihexadec-9-enoyl, n-C16:1) = Triacylglycerol (16:1(9Z)/16:1(9Z)/18:2(9Z,12Z)) + 1-tetradecanoyl-sn-glycero-3-phosphoethanolamine
Not balanced or not checked.
Compounds:
- Phosphatidylethanolamine(14:0/18:2(9Z,12Z)) (MNXM1093839; biggM:pe140182n6)
- 1,2-Diacyl-sn-glycerol (dihexadec-9-enoyl, n-C16:1) (MNXM3774; biggM:12dgr161), C35H64O5, charge 0, SMILES CCCCCCC=CCCCCCCCC(=O)OCC(CO)OC(=O)CCCCCCCC=CCCCCCC
- Triacylglycerol (16:1(9Z)/16:1(9Z)/18:2(9Z,12Z)) (MNXM1094197; biggM:tag1619Z1619Z182n6)
- 1-tetradecanoyl-sn-glycero-3-phosphoethanolamine (MNXM1369092; chebi:84299), C19H40NO7P, charge 0, SMILES CCCCCCCCCCCCCC(=O)OC[C@@H](O)COP(=O)([O-])OCC[NH3+]

The same reaction in each source database:
- BiGG PLDAGAT_HDE_HDE_LNA_PE_9_c (Phospholipid: diacylglycerol acyltransferase (16:1(9Z)/16:1(9Z)/18:2(9Z,12Z))): 1-Acyl-sn-glycero-3-phosphoethanolamine (n-C14:0) + Triacylglycerol (16:1(9Z)/16:1(9Z)/18:2(9Z,12Z)) = 1,2-Diacyl-sn-glycerol (dihexadec-9-enoyl, n-C16:1) + Phosphatidylethanolamine(14:0/18:2(9Z,12Z))
